iIS312_Amastigote: Alanine and Aspartate Metabolism
Organism: Trypanosoma cruzi Dm28c
2 reactions and 2 genes.

reaction | equation | compartment | EC | gene rule | PMID
Aspartate transaminase | 2-Oxoglutarate + L-Aspartate ⇌ L-Glutamate + Oxaloacetate | cytosol | 2.6.1.1 | TCDM_00869 or TCDM_03633 | -
Aspartate transaminase | 2-Oxoglutarate + L-Aspartate ⇌ L-Glutamate + Oxaloacetate | mitochondria | 2.6.1.1 | TCDM_00869 or TCDM_03633 | -